RHEA:36639: 3-O-phospho-polymannosyl GlcNAc-diphospho-ditrans,octacis-undecaprenol 3-phospho-methyltransferase

Enzyme classification: EC 2.1.1.294, 3-O-phospho-polymannosyl GlcNAc-diphospho-ditrans,octacis-undecaprenol 3-phospho-methyltransferase
Equation: 3-O-phospho-alpha-D-Man-(1->2)-alpha-D-Man-(1->2)-[alpha-D-Man-(1->3)-alpha-D-Man-(1->3)-alpha-D-Man-(1->2)-alpha-D-Man-(1->2)](n)-alpha-D-Man-(1->3)-alpha-D-Man-(1->3)-alpha-D-Man-(1->3)-alpha-D-GlcNAc-di-trans,octa-cis-undecaprenyl diphosphate + S-adenosyl-L-methionine = 3-O-methylphospho-alpha-D-Man-(1->2)-alpha-D-Man-(1->2)-[alpha-D-Man-(1->3)-alpha-D-Man-(1->3)-alpha-D-Man-(1->2)-alpha-D-Man-(1->2)](n)-alpha-D-Man-(1->3)-alpha-D-Man-(1->3)-alpha-D-Man-(1->3)-alpha-D-GlcNAc-di-trans,octa-cis-undecaprenyl diphosphate + S-adenosyl-L-homocysteine
Participants:
- 3-O-phospho-alpha-D-Man-(1->2)-alpha-D-Man-(1->2)-[alpha-D-Man-(1->3)-alpha-D-Man-(1->3)-alpha-D-Man-(1->2)-alpha-D-Man-(1->2)](n)-alpha-D-Man-(1->3)-alpha-D-Man-(1->3)-alpha-D-Man-(1->3)-alpha-D-GlcNAc-di-trans,octa-cis-undecaprenyl diphosphate: POLYMER:9559; formula C93H152NO40P3(C24H40O20)n, charge (-4)(0)n; polymer of CHEBI:74008
- S-adenosyl-L-methionine [S-adenosyl-L-methionine zwitterion]: CHEBI:59789; formula C15H23N6O5S, charge 1; SMILES C[S+](CC[C@H]([NH3+])C(=O)[O-])C[C@H]1O[C@@H](n2cnc3c(N)ncnc32)[C@H](O)[C@@H]1O
- 3-O-methylphospho-alpha-D-Man-(1->2)-alpha-D-Man-(1->2)-[alpha-D-Man-(1->3)-alpha-D-Man-(1->3)-alpha-D-Man-(1->2)-alpha-D-Man-(1->2)](n)-alpha-D-Man-(1->3)-alpha-D-Man-(1->3)-alpha-D-Man-(1->3)-alpha-D-GlcNAc-di-trans,octa-cis-undecaprenyl diphosphate: POLYMER:9560; formula C94H155NO40P3(C24H40O20)n, charge (-3)(0)n; polymer of CHEBI:74009
- S-adenosyl-L-homocysteine [S-adenosyl-L-homocysteine zwitterion]: CHEBI:57856; formula C14H20N6O5S, charge 0; SMILES Nc1ncnc2c1ncn2[C@@H]1O[C@H](CSCC[C@H]([NH3+])C(=O)[O-])[C@@H](O)[C@H]1O
Status: approved, chemically balanced.
Cross-references: MetaCyc RXN-14705; KEGG R10658

Enzymes curated in Swiss-Prot (2 proteins, 1 organisms):
- Escherichia coli: wbdD, O-antigen chain terminator bifunctional methyltransferase/kinase WbdD (J7I4B7; experimental; PMID:21990359); wbdD, O-antigen chain terminator bifunctional methyltransferase/kinase WbdD (Q47592; by similarity)

Literature: PMID:19734145, PMID:21990359, PMID:15184370
